Pathway figure: Immunosuppressive agent-induced cell-intrinsic tumorigenic pathways
Paper: Signaling Molecules in Post-Transplantation Cancer. Murugabaskar Balan, et al. Clin Lab Med. ;39(1):171-183. PMC6368395, F3
Automatic matches of the figure's words to Homo sapiens gene names (unchecked): HGF, STAT3, ATF3, CXCR3

Caption: Right: RTK c-Met-mediated signaling promotes the activation of Ras-Raf-MAPK pathways and the nuclear translocation of Nrf2, leading to overexpression of HO-1. CNI enhances c-Met-induced Ras activation and HO-1 expression. CNI inhibits RKIP and carabin, the negative regulators of Ras, and contributes to sustained Ras activation in cancer cells. CNI promotes the expression of ATF3, and it can inhibit p53-mediated apoptotic pathways. Center: CNI increases the expression of VEGF via PI3K-Akt-mTORC1 pathway channeled through HIFs. CNI-induced Ras-Raf-PKC-ζ activation inhibits PRAS40, the negative regulator of mTORC1, and augments mTORC1 activity. CNI treatment increases the expression of TGF-β, IL-6, and CXCR3-A (the growth promoting CXCR3 isoform). Left: IL-6-mediated signaling activates JAK-STAT3 pathway. Together, CNI-induced signaling activates cell-intrinsic pro-tumorigenic pathways.
